# PRKAA2
Type: protein
Organism: Homo sapiens
Identifier: P54646
Protein name: 5'-AMP-activated protein kinase catalytic subunit alpha-2

Curated causal relations that act on it:
metformin (chemical) up-regulates PRKAA2 (indirect).
  Evidence (PMID 11602624; Homo sapiens): Here we report that metformin activates ampk in hepatocytes.

PRKAG1 (5'-AMP-activated protein kinase subunit gamma-1) up-regulates PRKAA2 by binding.
  Evidence (PMID 16054041; Homo sapiens): Gamma non-catalytic subunit mediates binding to amp, adp and atp, leading to activate or inhibit ampk: amp-binding results in allosteric activation of alpha catalytic subunit (prkaa1 or prkaa2) both by inducing phosphorylation and preventing dephosphorylation of catalytic subunits.

AICA-Ribotide (chemical) up-regulates PRKAA2 by chemical activation.
  Evidence (PMID 19491292; Homo sapiens, myoblast, muscle, skeletal muscle, myotube): Aicar-induced ampk phosphorylation inhibits cell cycle transition, reducing differentiation of myoblasts into myotubes, through pgc-1alpha-foxo3a-p21.

ATM (Serine-protein kinase ATM) up-regulates the activity of PRKAA2 by phosphorylation at Thr172 (SDGEFLRtSCGSPNY).
  Evidence (PMID 23871434): ATM phosphorylates AMPKalpha2 to induce inhibitory phosphorylation of HIPK2 

CAMKK2 (Calcium/calmodulin-dependent protein kinase kinase 2) up-regulates PRKAA2 by phosphorylation at Thr172 (SDGEFLRtSCGSPNY); target in AMPK.
  Evidence (PMID 15980064; Homo sapiens, HeLa cell): These data indicate that the camkks function in intact cells as ampkks, predicting wider roles for these kinases in regulating ampk activity in vivo.
  Evidence (PMID 19958286; Homo sapiens, HeLa cell): These data indicate that the camkks function in intact cells as ampkks, predicting wider roles for these kinases in regulating ampk activity in vivo.

STK11 (Serine/threonine-protein kinase STK11) up-regulates PRKAA2 by phosphorylation at Thr172 (SDGEFLRtSCGSPNY); target in AMPK.
  Evidence (PMID 14614828; Homo sapiens): We demonstrated that lkb1 phosphorylates ampk on the activation loop threonine (thr172) within the catalytic subunit and activates ampk in vitro. Here, we have investigated whether lkb1 corresponds to the major ampkk activity present in cell extracts. Ampkk purified from rat liver corresponds to lkb1, and blocking lkb1 activity in cells abolishes ampk activation in response to different stimuli
  Evidence (PMID 14976552; Homo sapiens): We demonstrated that lkb1 phosphorylates ampk on the activation loop threonine (thr172) within the catalytic subunit and activates ampk in vitro. Here, we have investigated whether lkb1 corresponds to the major ampkk activity present in cell extracts. Ampkk purified from rat liver corresponds to lkb1, and blocking lkb1 activity in cells abolishes ampk activation in response to different stimuli

Serum (stimulus) down-regulates PRKAA2 (indirect).
  Evidence (PMID 19584320; Homo sapiens): Ampk is activated under conditions of low energy charge and typically inhibits anabolic reactions and promotes catabolism

CDK5 (Cyclin-dependent kinase 5) down-regulates the activity of PRKAA2 by phosphorylation.
  Evidence (PMID 31786229; Homo sapiens): In vitro, the results show that murine wild-type AMPK-alpha2 was phosphorylated by Cdk5 at a (S/T) PX (K/H/R) phosphorylation consensus sequence, which was associated with decreased AMPK-alpha2 activity. Inactivated AMPK-alpha2 promotes the progression of diabetic brain damage by Cdk5 phosphorylation at Thr485 site.

FYN (Tyrosine-protein kinase Fyn) down-regulates the activity of PRKAA2 by phosphorylation at Tyr436 (EWKVVNAyHLRVRRK).
  Evidence (PMID 27626315; Mus musculus, NIH-3T3 cell): Here we identified that Fyn phosphorylates the α subunit of AMPK on Y436 and inhibits AMPK enzymatic activity without altering the assembly state of the AMPK heterotrimeric complex.

PRKACA (cAMP-dependent protein kinase catalytic subunit alpha) down-regulates PRKAA2 by phosphorylation at Ser173 (DGEFLRTsCGSPNYA).
  Evidence (PMID 19942859; Homo sapiens): Pka associates with and phosphorylates ampk?1 At ser-173 to impede threonine thr-172 phosphorylation and thus activation of ampk1 by lkb1 in response to lipolytic signals

SRC (Proto-oncogene tyrosine-protein kinase Src) down-regulates the activity of PRKAA2 by phosphorylation at Tyr179 (TSCGSPNyAAPEVIS).
  Evidence (PMID 34673141; Homo sapiens, HEK-293T cell): We show here that Src signaling leads to direct phosphorylation of the AMPK-α subunit on a novel site, tyrosine 179, resulting in suppression of AMPK-T172 phosphorylation and autophagy upon integrin-mediated cell adhesion.

ULK1 (Serine/threonine-protein kinase ULK1) down-regulates PRKAA2 by phosphorylation; target in AMPK.
  Evidence (PMID 21460634; Homo sapiens): Here we report that ulk1/2 in turn phosphorylates all three subunits of ampk and thereby negatively regulates its activity. Thus, we propose that ulk1 is not only involved in the induction of autophagy, but also in terminating signaling events that trigger autophagy. In our model, phosphorylation of ampk by ulk1 represents a negative feedback circuit.

ULK2 (Serine/threonine-protein kinase ULK2) down-regulates PRKAA2 by phosphorylation; target in AMPK.
  Evidence (PMID 21460634; Homo sapiens): We could prove that ulk1-mediated phosphorylation of ampk reduced its level of phosphorylation at t172 of the _-subunit and hence interferes with its catalytic activity. I